Marco (MGI:MGI:1309998)
GO-CAM causal activity model. Organism: Mus musculus.

Annotated activities:
- Marco acts causally upstream of or within apoptotic cell clearance [mutant phenotype: PMID 19201851]
- Marco acts causally upstream of or within endocytosis [mutant phenotype: PMID 19201851]